# GntR regulon

Organism: Staphylococcus carnosus subsp. carnosus TM300
Source: RegPrecise 3
Regulator type: Transcription factor
Regulation mode: repressor
Size: 3 genes in 1 operons
Method: comparative genomics reconstruction; positions are relative to the first gene's start codon

Regulated operons:
Operon gntR-gntK-gntP
  Site: ATACTTGTATACAAGTAT at -16 (score 7.1)
  gntR (Sca_1950): gluconate operon transcriptional repressor
  gntK (Sca_1949): gluconokinase
  gntP (Sca_1948): gluconate permease

Biological process: Gluconate utilization
Effector: Gluconate
Regulator family: GntR/Others
Regulator locus tag: Sca_1950
Regulog: GntR - Staphylococcaceae
